MNXR168452: reaction in the MetaNetX namespace

Reaction: hexadecanoyl-CoA + octan-1-ol = octyl hexadecanoyl + CoA
Mass and charge balanced.
Compounds:
- hexadecanoyl-CoA (MNXM1106160; chebi:57379), C37H62N7O17P3S, charge -4, SMILES CCCCCCCCCCCCCCCC(=O)SCCNC(=O)CCNC(=O)[C@H](O)C(C)(C)COP(=O)([O-])OP(=O)([O-])OC[C@H]1O[C@@H](N2C=NC3=C2N=CN=C3N)[C@H](O)[C@@H]1OP(=O)([O-])[O-]
- octan-1-ol (MNXM2410; chebi:16188), C8H18O, charge 0, SMILES CCCCCCCCO
- octyl hexadecanoyl (MNXM147244; chebi:84059), C24H48O2, charge 0, SMILES CCCCCCCCCCCCCCCC(=O)OCCCCCCCC
- CoA (MNXM727276; chebi:57287), C21H32N7O16P3S, charge -4, SMILES CC(C)(COP(=O)([O-])OP(=O)([O-])OC[C@H]1O[C@@H](N2C=NC3=C2N=CN=C3N)[C@H](O)[C@@H]1OP(=O)([O-])[O-])[C@@H](O)C(=O)NCCC(=O)NCCS

The same reaction in each source database:
- Rhea 44064: octan-1-ol + hexadecanoyl-CoA = octyl hexadecanoate + CoA
